Organism: Chloroflexus aurantiacus (strain ATCC 29366 / DSM 635 / J-10-fl)

Sub-pathway: D-ribose 5-phosphate from D-ribulose 5-phosphate (non-oxidative stage)
Step 1 of 1: Ribose-5-phosphate isomerase A, gene rpiA (Caur_3198), UniProt A9WIA0, EC 5.3.1.6
  aldehydo-D-ribose 5-phosphate = D-ribulose 5-phosphate [RHEA:14657]
  Function: Catalyzes the reversible conversion of ribose-5-phosphate to ribulose 5-phosphate.
  Evidence for the pathway: by sequence model

Pathway: pentose phosphate pathway (carbohydrate degradation) in Chloroflexus aurantiacus (strain ATCC 29366 / DSM 635 / J-10-fl).
